Curated chemical-gene interactions, Comparative Toxicogenomics Database
Organism: Homo sapiens

Interactions in context:
- the compound inhibits the reaction [Epinephrine results in increased activity of ADRB2 protein] (PMID 30155694)
- the compound inhibits the reaction [tert-Butylhydroperoxide results in decreased phosphorylation of AKT1 protein] (PMID 29128606)
- the compound inhibits the reaction [tert-Butylhydroperoxide results in decreased expression of BCL2 protein] (PMID 29128606)
- the compound inhibits the reaction [tert-Butylhydroperoxide results in decreased phosphorylation of GSK3B protein] (PMID 29128606)
- the compound inhibits the reaction [tert-Butylhydroperoxide results in decreased phosphorylation of JAK2 protein] (PMID 29128606)
- the compound inhibits the reaction [tert-Butylhydroperoxide results in decreased expression of SOD2 protein] (PMID 29128606)
- the compound inhibits the reaction [tert-Butylhydroperoxide results in decreased phosphorylation of STAT3 protein] (PMID 29128606)

Effects on cell and tissue processes:
- the compound inhibits the reaction [tert-Butylhydroperoxide results in increased apoptotic process], in Human Umbilical Vein Endothelial Cells (PMID 29128606)
- the compound inhibits the reaction [tert-Butylhydroperoxide results in decreased cell growth], in Human Umbilical Vein Endothelial Cells (PMID 29128606)
- the compound inhibits the reaction [tert-Butylhydroperoxide results in increased gluconeogenesis], in Human Umbilical Vein Endothelial Cells (PMID 29128606)
- the compound inhibits the reaction [tert-Butylhydroperoxide results in increased indoleacetic acid biosynthetic process], in Human Umbilical Vein Endothelial Cells (PMID 29128606)
- the compound inhibits the reaction [tert-Butylhydroperoxide results in increased lipid catabolic process], in Human Umbilical Vein Endothelial Cells (PMID 29128606)
- the compound inhibits the reaction [tert-Butylhydroperoxide results in increased L-phenylalanine biosynthetic process], in Human Umbilical Vein Endothelial Cells (PMID 29128606)
- the compound inhibits the reaction [tert-Butylhydroperoxide results in increased melanin biosynthetic process], in Human Umbilical Vein Endothelial Cells (PMID 29128606)
- the compound inhibits the reaction [tert-Butylhydroperoxide results in increased reactive oxygen species biosynthetic process], in Human Umbilical Vein Endothelial Cells (PMID 29128606)
- the compound inhibits the reaction [tert-Butylhydroperoxide affects regulation of mitochondrial membrane potential], in Human Umbilical Vein Endothelial Cells (PMID 29128606)
- the compound inhibits the reaction [tert-Butylhydroperoxide results in increased release of cytochrome c from mitochondria], in Human Umbilical Vein Endothelial Cells, Mitochondria (PMID 29128606)
- the compound inhibits the reaction [tert-Butylhydroperoxide results in increased threonine biosynthetic process], in Human Umbilical Vein Endothelial Cells (PMID 29128606)
- the compound inhibits the reaction [tert-Butylhydroperoxide results in increased tryptophan biosynthetic process], in Human Umbilical Vein Endothelial Cells (PMID 29128606)
- the compound inhibits the reaction [tert-Butylhydroperoxide results in increased valine biosynthetic process], in Human Umbilical Vein Endothelial Cells (PMID 29128606)

Compound: 3,4-dihydroxyphenyllactic acid (MeSH C035055)
